MhqR regulon
Geobacillus kaustophilus HTA426, RegPrecise 3

Biological process: 2-Methylhydroquinone and catechol resistance
Regulator family: MarR
Regulator locus tag: GK0958
Regulog: MhqR - Bacillales
Regulator type: Transcription factor
Regulation mode: repressor
Size: 1 genes in 1 operons
Method: comparative genomics reconstruction; positions are relative to the first gene's start codon

Regulated operons:
- Aflv_1580. Site: AATCTCGAATTCGAGATT at -322 (score 6.2). Genes: Aflv_1580 (GK3094): Pirin-like protein.
